E3 ubiquitin ligase: SIAH2 (siah E3 ubiquitin protein ligase 2)
Species: Homo sapiens
Database: UbiBrowser, known E3 ligase substrates
Description: E3 family: RING

Substrates (35):
- DCC (DCC netrin 1 receptor): Ubiquitinated; mediated by SIAH1 or SIAH2 and leading to its subsequent proteasomal degradation (Probable)
- PPARG (peroxisome proliferator activated receptor gamma): PMID 22294748
- PSMD4 (proteasome 26S subunit ubiquitin receptor, non-ATPase 4): We discovered that, unlike typical substrates of Ub ligases (E3s), S5a can be ubiquitinated by all E3s tested including multimeric and monomeric Ring finger E3s (MuRF1, Siah2, Parkin, APC, and SCF(betaTRCP1)), the U-box E3, CHIP, and HECT domain E3s (E6AP and Nedd4) when assayed with UbcH5 or related Ub-conjugating enzymes; PMID 19240029
- POU2AF1 (POU class 2 homeobox associating factor 1): Ubiquitinated; mediated by SIAH1 or SIAH2 and leading to its subsequent proteasomal degradation (Probable)
- NCOR1 (nuclear receptor corepressor 1): Our results illustrate a mechanism by which the estrogen-ER complex markedly reduces the level of N-CoR through a process involving the up-regulation of Siah2 and the subsequent targeting of N-CoR for proteasomal degradation; PMID 16141343
- PLCE1 (phospholipase C epsilon 1): PMID 22199232
- HIF1A (hypoxia inducible factor 1 subunit alpha): PMID 22055192
- BAG1 (BAG cochaperone 1): PMID 22199232
- TINF2 (TERF1 interacting nuclear factor 2): PMID 22064479
- TANK (TRAF family member associated NFKB activator): PMID 22199232
- PIAS1 (protein inhibitor of activated STAT 1): We demonstrate that hSiah2 regulates specifically the proteasome-dependent degradation of Pias proteins.; PMID 17533377
- AR (androgen receptor): PMID 23518348
- KIF15 (kinesin family member 15): PMID 22199232
- SNCA (synuclein alpha): Suppression of SIAH expression by short hairpin RNA to SIAH-1 and SIAH-2 abolished alpha-synuclein monoubiquitylation in dopaminergic cells, indicating that endogenous SIAH ubiquitylates alpha-synuclein; PMID 18070888
- PML (PML nuclear body scaffold): Ubiquitinated; mediated by SIAH1 or SIAH2 and leading to its subsequent proteasomal degradation
- EGLN2 (egl-9 family hypoxia inducible factor 2): PMID 15210114
- EGLN3 (egl-9 family hypoxia inducible factor 3): The RING (really interesting new gene) finger E3 ligase Siah2 preferentially targets PHD3 for degradation; PMID 16958618
- NRF1 (nuclear respiratory factor 1): The hypoxia-activated E3 ligase SIAH2 spatially downregulates nuclear-encoded mitochondrial gene expression including pyruvate dehydrogenase beta via degrading NRF1 (Nuclear Respiratory Factor 1) through ubiquitination on lysine 230, resulting in enhanced Warburg effect, metabolic reprogramming and pro-tumor immune response; PMID 30833558
- EGLN1 (egl-9 family hypoxia inducible factor 1): Whereas PHD1 and PHD3 proteolysis has been shown to be regulated by Siah2 ubiquitin E3 ligase-mediated polyubiquitylation and proteasomal destruction, protein regulation of the main oxygen sensor responsible for hypoxia-inducible factor alpha regulation, PHD2, remained unknown; PMID 19546213
- DYRK2 (dual specificity tyrosine phosphorylation regulated kinase 2): PMID 22199232
- SPRY2 (sprouty RTK signaling antagonist 2): PMID 22199232
- ZEB1 (zinc finger E-box binding homeobox 1): The ubiquitin ligase Siah is a novel regulator of Zeb1 in breast cancer.; PMID 25528765
- SYP (synaptophysin): PMID 22199232
- TP53 (tumor protein p53): PMID 22199232
- SNCAIP (synuclein alpha interacting protein): PMID 17982729
- PPP1R12A (protein phosphatase 1 regulatory subunit 12A): These findings suggest a novel mechanism whereby the ability of MP to modulate myosin light chain might be regulated by the degradation of its targeting subunit MYPT1 through the SIAH2-ubiquitin-proteasomal pathway; PMID 19744480
- LATS2 (large tumor suppressor kinase 2): PMID 25438054
- AKAP1 (A-kinase anchoring protein 1): In addition, we show that overexpression of Siah2 or oxygen and glucose deprivation (OGD) promotes Siah2-mediated ubiquitination and proteolysis of AKAP121; PMID 18323779
- SENP7 (SUMO specific peptidase 7): In steady state, but not IBD, SENP7 expression was negatively regulated by a direct interaction and ubiquitination by SIAH2; PMID 31825833
- TP53BP2 (tumor protein p53 binding protein 2): Here we demonstrate that under hypoxic conditions, the ubiquitin ligase Siah (seven in absentia homolog)2 controls ASPP2 availability, with concomitant effect on epithelial cell polarity; PMID 23644657
- CHEK2 (checkpoint kinase 2): CHK2 stability is regulated by the E3 ubiquitin ligase SIAH2.; PMID 26751770
- CDKN1B (cyclin dependent kinase inhibitor 1B): PMID 21734459
- HDAC3 (histone deacetylase 3): PMID 20691163
- TRAF2 (TNF receptor associated factor 2): PMID 12411493
- SH3KBP1 (SH3 domain containing kinase binding protein 1): PMID 22199232
